Pathway figure: Can Acute Postoperative Pain Management After Tumour Resection Surgery Modulate Risk of Later Recurrence or Metastasis?
Paper: Can Acute Postoperative Pain Management After Tumour Resection Surgery Modulate Risk of Later Recurrence or Metastasis?. Aneurin Moorthy, et al. Front Oncol. 2021;11:802592. PMC8716859, F2

Caption: Pain pathway and site of action of commonly used analgesic agents during the perioperative period. NSAID, Non-steroidal anti-inflammatory drug; LA, Local Anaesthetic; DRG, Dorsal Root Ganglion. Created with BioRender.com.
